Reaction: [glutamine synthetase]-L-tyrosine + ATP = [glutamine synthetase]-O(4)-(5'-adenylyl)-L-tyrosine + diphosphate
Not balanced or not checked.
Compounds:
- [glutamine synthetase]-L-tyrosine (MNXM1090189; rheaG:10660)
- ATP (MNXM3; chebi:30616), C10H12N5O13P3, charge -4, SMILES NC1=NC=NC2=C1N=CN2[C@@H]1O[C@H](COP(=O)([O-])OP(=O)([O-])OP(=O)([O-])[O-])[C@@H](O)[C@H]1O
- [glutamine synthetase]-O(4)-(5'-adenylyl)-L-tyrosine (MNXM1090190; rheaG:10661)
- diphosphate (MNXM11; chebi:33019), HO7P2, charge -3, SMILES [H]OP(=O)([O-])OP(=O)([O-])[O-]

The same reaction in each source database:
- Rhea: [glutamine synthetase]-L-tyrosine + ATP = [glutamine synthetase]-O(4)-(5'-adenylyl)-L-tyrosine + diphosphate

Names: [glutamine synthetase] adenylyltransferase
EC numbers: 2.7.7.42 ([glutamine synthetase] adenylyltransferase)
Source identifiers: Rhea 18589
MetaNetX MNXR165954
